Pathway figure: Mutual Shaping of Circadian Body-Wide Synchronization by the Suprachiasmatic Nucleus and Circulating Steroids
Paper: Mutual Shaping of Circadian Body-Wide Synchronization by the Suprachiasmatic Nucleus and Circulating Steroids. Yifan Yao, et al. Front Behav Neurosci. 2022;16:877256. PMC9200072, F4
Possible Homo sapiens genes, matched automatically to the figure's text: STAR, SULT2A1, AKR1C3

Caption: Circadian timing system regulation of gonadal and adrenal steroidogenesis. (A) Left and right panels show steroidogenic pathways in the testes and ovaries respectively while the middle panel represents steroidogenic pathways common to both glands. In the ovary, the box with white long-dashed border refers to thecal cell steroid synthesis and the one with a green short-dashed border indicates granulosa cell steroidogenesis. Symbols: Blue arrows = regulated by gonadotropic hormones. (B) From left to right panels: steroidogenic pathways in adrenal zona fasciculata, zona glomerulosa and zona reticularis respectively. Boxes delineated with dashed lines are pathways in humans that don’t occur in rats and house mice. Symbols: magenta arrows = regulated by corticotropic hormones; orange arrows = regulated by the autonomic system; purple arrows = melatonin regulated steroidogenic molecules; (H) in the middle panel denotes primary subtype of 3βHSD in human zona glomerulosa and (R) denotes the primary 3βHSD in rodents. In both (A,B), pink clockfaces refer to steps under circadian regulation; solid arrows point to primary steroid synthetic pathways in humans; dashed arrows point to a hormone that is a minor product of that pathway.
